Curated chemical-gene interactions, Comparative Toxicogenomics Database (part 2 of 3)
Organism: Danio rerio

- [[Cadmium co-treated with [Polypropylenes results in increased abundance of the compound]] affects metabolic process] which results in decreased abundance of Pyridoxamine, in Intestines (PMID 39288879)
- [[Cadmium co-treated with [Polypropylenes results in increased abundance of the compound]] affects metabolic process] which results in decreased abundance of S-Adenosylmethionine, in Intestines (PMID 39288879)
- [[Cadmium co-treated with [Polypropylenes results in increased abundance of the compound]] affects metabolic process] which results in decreased abundance of Sodium Cholate, in Intestines (PMID 39288879)
- [[Cadmium co-treated with [Polypropylenes results in increased abundance of the compound]] affects metabolic process] which results in decreased abundance of Taurochenodeoxycholic Acid, in Intestines (PMID 39288879)
- [[Cadmium co-treated with [Polypropylenes results in increased abundance of the compound]] affects metabolic process] which results in decreased abundance of Taurocholic Acid, in Intestines (PMID 39288879)
- [[Cadmium co-treated with [Polypropylenes results in increased abundance of the compound]] affects metabolic process] which results in decreased abundance of Taurodeoxycholic Acid, in Intestines (PMID 39288879)
- [[Cadmium co-treated with [Polypropylenes results in increased abundance of the compound]] affects metabolic process] which results in decreased abundance of Tryptophan, in Intestines (PMID 39288879)
- [[Cadmium co-treated with [Polypropylenes results in increased abundance of the compound]] affects metabolic process] which results in decreased abundance of ursodoxicoltaurine, in Intestines (PMID 39288879)
- [[Cadmium co-treated with [Polypropylenes results in increased abundance of the compound]] affects metabolic process] which results in decreased abundance of veratraldehyde, in Intestines (PMID 39288879)
- [[Cadmium co-treated with [Polypropylenes results in increased abundance of the compound]] affects metabolic process] which results in increased abundance of 1,14-tetradecanedioic acid, in Intestines (PMID 39288879)
- [[Cadmium co-treated with [Polypropylenes results in increased abundance of the compound]] affects metabolic process] which results in increased abundance of 12-hydroxydodecanoic acid, in Intestines (PMID 39288879)
- [[Cadmium co-treated with [Polypropylenes results in increased abundance of the compound]] affects metabolic process] which results in increased abundance of 1a,1b-dihomoprostaglandin F2, in Intestines (PMID 39288879)
- [[Cadmium co-treated with [Polypropylenes results in increased abundance of the compound]] affects metabolic process] which results in increased abundance of 4-ketoproline, in Intestines (PMID 39288879)
- [[Cadmium co-treated with [Polypropylenes results in increased abundance of the compound]] affects metabolic process] which results in increased abundance of 6-pentylpyrone, in Intestines (PMID 39288879)
- [[Cadmium co-treated with [Polypropylenes results in increased abundance of the compound]] affects metabolic process] which results in increased abundance of 9-deoxy-delta-9-prostaglandin D2, in Intestines (PMID 39288879)
- [[Cadmium co-treated with [Polypropylenes results in increased abundance of the compound]] affects metabolic process] which results in increased abundance of 9-hydroperoxy-11,12-octadecadienoic acid, in Intestines (PMID 39288879)
- [[Cadmium co-treated with [Polypropylenes results in increased abundance of the compound]] affects metabolic process] which results in increased abundance of alpha-glycerophosphoric acid, in Intestines (PMID 39288879)
- [[Cadmium co-treated with [Polypropylenes results in increased abundance of the compound]] affects metabolic process] which results in increased abundance of andrographolide, in Intestines (PMID 39288879)
- [[Cadmium co-treated with [Polypropylenes results in increased abundance of the compound]] affects metabolic process] which results in increased abundance of benzylideneacetone, in Intestines (PMID 39288879)
- [[Cadmium co-treated with [Polypropylenes results in increased abundance of the compound]] affects metabolic process] which results in increased abundance of cinnamaldehyde, in Intestines (PMID 39288879)
- [[Cadmium co-treated with [Polypropylenes results in increased abundance of the compound]] affects metabolic process] which results in increased abundance of citraconic acid, in Intestines (PMID 39288879)
- [[Cadmium co-treated with [Polypropylenes results in increased abundance of the compound]] affects metabolic process] which results in increased abundance of cuminaldehyde, in Intestines (PMID 39288879)
- [[Cadmium co-treated with [Polypropylenes results in increased abundance of the compound]] affects metabolic process] which results in increased abundance of Epitestosterone, in Intestines (PMID 39288879)
- [[Cadmium co-treated with [Polypropylenes results in increased abundance of the compound]] affects metabolic process] which results in increased abundance of ergocryptine, in Intestines (PMID 39288879)
- [[Cadmium co-treated with [Polypropylenes results in increased abundance of the compound]] affects metabolic process] which results in increased abundance of ethylmalonic acid, in Intestines (PMID 39288879)
- [[Cadmium co-treated with [Polypropylenes results in increased abundance of the compound]] affects metabolic process] which results in increased abundance of gingerol, in Intestines (PMID 39288879)
- [[Cadmium co-treated with [Polypropylenes results in increased abundance of the compound]] affects metabolic process] which results in increased abundance of Guanine, in Intestines (PMID 39288879)
- [[Cadmium co-treated with [Polypropylenes results in increased abundance of the compound]] affects metabolic process] which results in increased abundance of Guanosine, in Intestines (PMID 39288879)
- [[Cadmium co-treated with [Polypropylenes results in increased abundance of the compound]] affects metabolic process] which results in increased abundance of jasmone, in Intestines (PMID 39288879)
- [[Cadmium co-treated with [Polypropylenes results in increased abundance of the compound]] affects metabolic process] which results in increased abundance of Mestranol, in Intestines (PMID 39288879)
- [[Cadmium co-treated with [Polypropylenes results in increased abundance of the compound]] affects metabolic process] which results in increased abundance of Neopterin, in Intestines (PMID 39288879)
- [[Cadmium co-treated with [Polypropylenes results in increased abundance of the compound]] affects metabolic process] which results in increased abundance of N-epsilon-acetyllysine, in Intestines (PMID 39288879)
- [[Cadmium co-treated with [Polypropylenes results in increased abundance of the compound]] affects metabolic process] which results in increased abundance of N-glycolylneuraminic acid, in Intestines (PMID 39288879)
- [[Cadmium co-treated with [Polypropylenes results in increased abundance of the compound]] affects metabolic process] which results in increased abundance of Niacinamide, in Intestines (PMID 39288879)
- [[Cadmium co-treated with [Polypropylenes results in increased abundance of the compound]] affects metabolic process] which results in increased abundance of Ouabain, in Intestines (PMID 39288879)
- [[Cadmium co-treated with [Polypropylenes results in increased abundance of the compound]] affects metabolic process] which results in increased abundance of palmitoleic acid, in Intestines (PMID 39288879)
- [[Cadmium co-treated with [Polypropylenes results in increased abundance of the compound]] affects metabolic process] which results in increased abundance of prostaglandin B1, in Intestines (PMID 39288879)
- [[Cadmium co-treated with [Polypropylenes results in increased abundance of the compound]] affects metabolic process] which results in increased abundance of prostaglandin G2, in Intestines (PMID 39288879)
- [[Cadmium co-treated with [Polypropylenes results in increased abundance of the compound]] affects metabolic process] which results in increased abundance of S-Adenosylhomocysteine, in Intestines (PMID 39288879)
- [[Cadmium co-treated with [Polypropylenes results in increased abundance of the compound]] affects metabolic process] which results in increased abundance of sepiapterin, in Intestines (PMID 39288879)
- [[Cadmium co-treated with [Polypropylenes results in increased abundance of the compound]] affects metabolic process] which results in increased abundance of Spermidine, in Intestines (PMID 39288879)
- [[Cadmium co-treated with [Polypropylenes results in increased abundance of the compound]] affects metabolic process] which results in increased abundance of suberic acid, in Intestines (PMID 39288879)
- [[Cadmium co-treated with [Polypropylenes results in increased abundance of the compound]] affects metabolic process] which results in increased abundance of tetrahydrocorticosterone, in Intestines (PMID 39288879)
- [[Cadmium co-treated with [Polypropylenes results in increased abundance of the compound]] affects metabolic process] which results in increased abundance of valerophenone, in Intestines (PMID 39288879)
- [[Cadmium co-treated with [Polypropylenes results in increased abundance of the compound]] affects metabolic process] which results in increased abundance of verrucarol, in Intestines (PMID 39288879)
- [Cadmium co-treated with [Polyvinyl Chloride results in increased abundance of the compound]] affects metabolic process, in Intestines (PMID 39288879)
- [[Cadmium co-treated with [Polyvinyl Chloride results in increased abundance of the compound]] affects metabolic process] which results in decreased abundance of 1-methylguanosine, in Intestines (PMID 39288879)
- [[Cadmium co-treated with [Polyvinyl Chloride results in increased abundance of the compound]] affects metabolic process] which results in decreased abundance of 2-Aminoadipic Acid, in Intestines (PMID 39288879)
- [[Cadmium co-treated with [Polyvinyl Chloride results in increased abundance of the compound]] affects metabolic process] which results in decreased abundance of 2'-deoxy-5'-adenosine monophosphate, in Intestines (PMID 39288879)
- [[Cadmium co-treated with [Polyvinyl Chloride results in increased abundance of the compound]] affects metabolic process] which results in decreased abundance of 2'-deoxyadenosine, in Intestines (PMID 39288879)
- [[Cadmium co-treated with [Polyvinyl Chloride results in increased abundance of the compound]] affects metabolic process] which results in decreased abundance of 2-pyrrolecarboxylic acid, in Intestines (PMID 39288879)
- [[Cadmium co-treated with [Polyvinyl Chloride results in increased abundance of the compound]] affects metabolic process] which results in decreased abundance of 4-hydroxybutyric acid, in Intestines (PMID 39288879)
- [[Cadmium co-treated with [Polyvinyl Chloride results in increased abundance of the compound]] affects metabolic process] which results in decreased abundance of 7-ketolithocholic acid, in Intestines (PMID 39288879)
- [[Cadmium co-treated with [Polyvinyl Chloride results in increased abundance of the compound]] affects metabolic process] which results in decreased abundance of acetoacetic acid, in Intestines (PMID 39288879)
- [[Cadmium co-treated with [Polyvinyl Chloride results in increased abundance of the compound]] affects metabolic process] which results in decreased abundance of Acetylcarnitine, in Intestines (PMID 39288879)
- [[Cadmium co-treated with [Polyvinyl Chloride results in increased abundance of the compound]] affects metabolic process] which results in decreased abundance of acetyl tert-butyl dimethylindan, in Intestines (PMID 39288879)
- [[Cadmium co-treated with [Polyvinyl Chloride results in increased abundance of the compound]] affects metabolic process] which results in decreased abundance of Adenosine Monophosphate, in Intestines (PMID 39288879)
- [[Cadmium co-treated with [Polyvinyl Chloride results in increased abundance of the compound]] affects metabolic process] which results in decreased abundance of Chenodeoxycholic Acid, in Intestines (PMID 39288879)
- [[Cadmium co-treated with [Polyvinyl Chloride results in increased abundance of the compound]] affects metabolic process] which results in decreased abundance of Cholecalciferol, in Intestines (PMID 39288879)
- [[Cadmium co-treated with [Polyvinyl Chloride results in increased abundance of the compound]] affects metabolic process] which results in decreased abundance of Cholic Acid, in Intestines (PMID 39288879)
- [[Cadmium co-treated with [Polyvinyl Chloride results in increased abundance of the compound]] affects metabolic process] which results in decreased abundance of Citrulline, in Intestines (PMID 39288879)
- [[Cadmium co-treated with [Polyvinyl Chloride results in increased abundance of the compound]] affects metabolic process] which results in decreased abundance of Cytidine Monophosphate N-Acetylneuraminic Acid, in Intestines (PMID 39288879)
- [[Cadmium co-treated with [Polyvinyl Chloride results in increased abundance of the compound]] affects metabolic process] which results in decreased abundance of Deoxycholic Acid, in Intestines (PMID 39288879)
- [[Cadmium co-treated with [Polyvinyl Chloride results in increased abundance of the compound]] affects metabolic process] which results in decreased abundance of Deoxycytidine Monophosphate, in Intestines (PMID 39288879)
- [[Cadmium co-treated with [Polyvinyl Chloride results in increased abundance of the compound]] affects metabolic process] which results in decreased abundance of D-ribono-1,4-lactone, in Intestines (PMID 39288879)
- [[Cadmium co-treated with [Polyvinyl Chloride results in increased abundance of the compound]] affects metabolic process] which results in decreased abundance of Flavin Mononucleotide, in Intestines (PMID 39288879)
- [[Cadmium co-treated with [Polyvinyl Chloride results in increased abundance of the compound]] affects metabolic process] which results in decreased abundance of fructose-6-phosphate, in Intestines (PMID 39288879)
- [[Cadmium co-treated with [Polyvinyl Chloride results in increased abundance of the compound]] affects metabolic process] which results in decreased abundance of fumaric acid, in Intestines (PMID 39288879)
- [[Cadmium co-treated with [Polyvinyl Chloride results in increased abundance of the compound]] affects metabolic process] which results in decreased abundance of gallocatechol, in Intestines (PMID 39288879)
- [[Cadmium co-treated with [Polyvinyl Chloride results in increased abundance of the compound]] affects metabolic process] which results in decreased abundance of gamma-Aminobutyric Acid, in Intestines (PMID 39288879)
- [[Cadmium co-treated with [Polyvinyl Chloride results in increased abundance of the compound]] affects metabolic process] which results in decreased abundance of gluconic acid, in Intestines (PMID 39288879)
- [[Cadmium co-treated with [Polyvinyl Chloride results in increased abundance of the compound]] affects metabolic process] which results in decreased abundance of Glutamic Acid, in Intestines (PMID 39288879)
- [[Cadmium co-treated with [Polyvinyl Chloride results in increased abundance of the compound]] affects metabolic process] which results in decreased abundance of glutamyl-glutamic acid, in Intestines (PMID 39288879)
- [[Cadmium co-treated with [Polyvinyl Chloride results in increased abundance of the compound]] affects metabolic process] which results in decreased abundance of Glutathione Disulfide, in Intestines (PMID 39288879)
- [[Cadmium co-treated with [Polyvinyl Chloride results in increased abundance of the compound]] affects metabolic process] which results in decreased abundance of hexanoylcarnitine, in Intestines (PMID 39288879)
- [[Cadmium co-treated with [Polyvinyl Chloride results in increased abundance of the compound]] affects metabolic process] which results in decreased abundance of indol-3-yl pyruvic acid, in Intestines (PMID 39288879)
- [[Cadmium co-treated with [Polyvinyl Chloride results in increased abundance of the compound]] affects metabolic process] which results in decreased abundance of indole-3-lactic acid, in Intestines (PMID 39288879)
- [[Cadmium co-treated with [Polyvinyl Chloride results in increased abundance of the compound]] affects metabolic process] which results in decreased abundance of Levodopa, in Intestines (PMID 39288879)
- [[Cadmium co-treated with [Polyvinyl Chloride results in increased abundance of the compound]] affects metabolic process] which results in decreased abundance of Lysine, in Intestines (PMID 39288879)
- [[Cadmium co-treated with [Polyvinyl Chloride results in increased abundance of the compound]] affects metabolic process] which results in decreased abundance of malic acid, in Intestines (PMID 39288879)
- [[Cadmium co-treated with [Polyvinyl Chloride results in increased abundance of the compound]] affects metabolic process] which results in decreased abundance of methionine methyl ester, in Intestines (PMID 39288879)
- [[Cadmium co-treated with [Polyvinyl Chloride results in increased abundance of the compound]] affects metabolic process] which results in decreased abundance of N-acetylalanine, in Intestines (PMID 39288879)
- [[Cadmium co-treated with [Polyvinyl Chloride results in increased abundance of the compound]] affects metabolic process] which results in decreased abundance of N-acetylmethionine, in Intestines (PMID 39288879)
- [[Cadmium co-treated with [Polyvinyl Chloride results in increased abundance of the compound]] affects metabolic process] which results in decreased abundance of N-acetylphenylalanine, in Intestines (PMID 39288879)
- [[Cadmium co-treated with [Polyvinyl Chloride results in increased abundance of the compound]] affects metabolic process] which results in decreased abundance of Niacin, in Intestines (PMID 39288879)
- [[Cadmium co-treated with [Polyvinyl Chloride results in increased abundance of the compound]] affects metabolic process] which results in decreased abundance of N-lactoyl-phenylalanine, in Intestines (PMID 39288879)
- [[Cadmium co-treated with [Polyvinyl Chloride results in increased abundance of the compound]] affects metabolic process] which results in decreased abundance of norbuprenorphine, in Intestines (PMID 39288879)
- [[Cadmium co-treated with [Polyvinyl Chloride results in increased abundance of the compound]] affects metabolic process] which results in decreased abundance of octopine, in Intestines (PMID 39288879)
- [[Cadmium co-treated with [Polyvinyl Chloride results in increased abundance of the compound]] affects metabolic process] which results in decreased abundance of Ornithine, in Intestines (PMID 39288879)
- [[Cadmium co-treated with [Polyvinyl Chloride results in increased abundance of the compound]] affects metabolic process] which results in decreased abundance of phenylalanylphenylalanine, in Intestines (PMID 39288879)
- [[Cadmium co-treated with [Polyvinyl Chloride results in increased abundance of the compound]] affects metabolic process] which results in decreased abundance of prolylleucine, in Intestines (PMID 39288879)
- [[Cadmium co-treated with [Polyvinyl Chloride results in increased abundance of the compound]] affects metabolic process] which results in decreased abundance of Prostaglandin D2, in Intestines (PMID 39288879)
- [[Cadmium co-treated with [Polyvinyl Chloride results in increased abundance of the compound]] affects metabolic process] which results in decreased abundance of Pyridoxamine, in Intestines (PMID 39288879)
- [[Cadmium co-treated with [Polyvinyl Chloride results in increased abundance of the compound]] affects metabolic process] which results in decreased abundance of quinaldic acid, in Intestines (PMID 39288879)
- [[Cadmium co-treated with [Polyvinyl Chloride results in increased abundance of the compound]] affects metabolic process] which results in decreased abundance of Sodium Cholate, in Intestines (PMID 39288879)
- [[Cadmium co-treated with [Polyvinyl Chloride results in increased abundance of the compound]] affects metabolic process] which results in decreased abundance of Succinic Acid, in Intestines (PMID 39288879)
- [[Cadmium co-treated with [Polyvinyl Chloride results in increased abundance of the compound]] affects metabolic process] which results in decreased abundance of succinyladenosine, in Intestines (PMID 39288879)
- [[Cadmium co-treated with [Polyvinyl Chloride results in increased abundance of the compound]] affects metabolic process] which results in decreased abundance of Taurochenodeoxycholic Acid, in Intestines (PMID 39288879)
- [[Cadmium co-treated with [Polyvinyl Chloride results in increased abundance of the compound]] affects metabolic process] which results in decreased abundance of Taurocholic Acid, in Intestines (PMID 39288879)
- [[Cadmium co-treated with [Polyvinyl Chloride results in increased abundance of the compound]] affects metabolic process] which results in decreased abundance of Taurodeoxycholic Acid, in Intestines (PMID 39288879)
- [[Cadmium co-treated with [Polyvinyl Chloride results in increased abundance of the compound]] affects metabolic process] which results in decreased abundance of Tryptophan, in Intestines (PMID 39288879)
- [[Cadmium co-treated with [Polyvinyl Chloride results in increased abundance of the compound]] affects metabolic process] which results in decreased abundance of Uric Acid, in Intestines (PMID 39288879)
- [[Cadmium co-treated with [Polyvinyl Chloride results in increased abundance of the compound]] affects metabolic process] which results in decreased abundance of veratraldehyde, in Intestines (PMID 39288879)
- [[Cadmium co-treated with [Polyvinyl Chloride results in increased abundance of the compound]] affects metabolic process] which results in decreased abundance of xanthosine, in Intestines (PMID 39288879)
- [[Cadmium co-treated with [Polyvinyl Chloride results in increased abundance of the compound]] affects metabolic process] which results in increased abundance of acetophenone, in Intestines (PMID 39288879)
- [[Cadmium co-treated with [Polyvinyl Chloride results in increased abundance of the compound]] affects metabolic process] which results in increased abundance of andrographolide, in Intestines (PMID 39288879)
- [[Cadmium co-treated with [Polyvinyl Chloride results in increased abundance of the compound]] affects metabolic process] which results in increased abundance of cinnamaldehyde, in Intestines (PMID 39288879)
- [[Cadmium co-treated with [Polyvinyl Chloride results in increased abundance of the compound]] affects metabolic process] which results in increased abundance of cuminaldehyde, in Intestines (PMID 39288879)
- [[Cadmium co-treated with [Polyvinyl Chloride results in increased abundance of the compound]] affects metabolic process] which results in increased abundance of Enrofloxacin, in Intestines (PMID 39288879)
- [[Cadmium co-treated with [Polyvinyl Chloride results in increased abundance of the compound]] affects metabolic process] which results in increased abundance of Epitestosterone, in Intestines (PMID 39288879)
- [[Cadmium co-treated with [Polyvinyl Chloride results in increased abundance of the compound]] affects metabolic process] which results in increased abundance of Estradiol, in Intestines (PMID 39288879)
- [[Cadmium co-treated with [Polyvinyl Chloride results in increased abundance of the compound]] affects metabolic process] which results in increased abundance of Guanine, in Intestines (PMID 39288879)
- [[Cadmium co-treated with [Polyvinyl Chloride results in increased abundance of the compound]] affects metabolic process] which results in increased abundance of jasmone, in Intestines (PMID 39288879)
- [[Cadmium co-treated with [Polyvinyl Chloride results in increased abundance of the compound]] affects metabolic process] which results in increased abundance of Methionine, in Intestines (PMID 39288879)
- [[Cadmium co-treated with [Polyvinyl Chloride results in increased abundance of the compound]] affects metabolic process] which results in increased abundance of Neopterin, in Intestines (PMID 39288879)
- [[Cadmium co-treated with [Polyvinyl Chloride results in increased abundance of the compound]] affects metabolic process] which results in increased abundance of Niacinamide, in Intestines (PMID 39288879)
- [[Cadmium co-treated with [Polyvinyl Chloride results in increased abundance of the compound]] affects metabolic process] which results in increased abundance of palmitoleic acid, in Intestines (PMID 39288879)
- [[Cadmium co-treated with [Polyvinyl Chloride results in increased abundance of the compound]] affects metabolic process] which results in increased abundance of prostaglandin G2, in Intestines (PMID 39288879)
- [[Cadmium co-treated with [Polyvinyl Chloride results in increased abundance of the compound]] affects metabolic process] which results in increased abundance of S-Adenosylhomocysteine, in Intestines (PMID 39288879)
- [[Cadmium co-treated with [Polyvinyl Chloride results in increased abundance of the compound]] affects metabolic process] which results in increased abundance of Spermidine, in Intestines (PMID 39288879)
- [[Cadmium co-treated with [Polyvinyl Chloride results in increased abundance of the compound]] affects metabolic process] which results in increased abundance of tetrahydrocorticosterone, in Intestines (PMID 39288879)
- [Polypropylenes results in increased abundance of the compound] which affects metabolic process, in Intestines (PMID 39288879)
- [[Polypropylenes results in increased abundance of the compound] which affects metabolic process] which results in decreased abundance of 16-hydroxypalmitic acid, in Intestines (PMID 39288879)
- [[Polypropylenes results in increased abundance of the compound] which affects metabolic process] which results in decreased abundance of 2-Aminoadipic Acid, in Intestines (PMID 39288879)
- [[Polypropylenes results in increased abundance of the compound] which affects metabolic process] which results in decreased abundance of 2-pyrrolecarboxylic acid, in Intestines (PMID 39288879)
- [[Polypropylenes results in increased abundance of the compound] which affects metabolic process] which results in decreased abundance of 4-hydroxybutyric acid, in Intestines (PMID 39288879)
- [[Polypropylenes results in increased abundance of the compound] which affects metabolic process] which results in decreased abundance of 4-hydroxyisoleucine, in Intestines (PMID 39288879)
- [[Polypropylenes results in increased abundance of the compound] which affects metabolic process] which results in decreased abundance of 6-methylquinoline, in Intestines (PMID 39288879)
- [[Polypropylenes results in increased abundance of the compound] which affects metabolic process] which results in decreased abundance of 7-ketolithocholic acid, in Intestines (PMID 39288879)
- [[Polypropylenes results in increased abundance of the compound] which affects metabolic process] which results in decreased abundance of aceglutamide, in Intestines (PMID 39288879)
- [[Polypropylenes results in increased abundance of the compound] which affects metabolic process] which results in decreased abundance of acetoacetic acid, in Intestines (PMID 39288879)
- [[Polypropylenes results in increased abundance of the compound] which affects metabolic process] which results in decreased abundance of Acetylcarnitine, in Intestines (PMID 39288879)
- [[Polypropylenes results in increased abundance of the compound] which affects metabolic process] which results in decreased abundance of Adenosine Monophosphate, in Intestines (PMID 39288879)

Compound: Microplastics (MeSH D000080545)
